# The Triazole-tailored Guanosine Dinucleoside Channel (TT-GDN-C) Family (TC 1.D.43)

Transporter Classification Database family. Class 1: Channels/Pores; subclass 1.D: Non-Ribosomally Synthesized Channels.

A 'click' ion channel platform has been established by employing a clickable guanosine azide or alkyne with covalent spacers. The resulting guanosine derivatives modulated the traffic of ions across phospholipid bilayers, exhibiting variation in conductance spanning three orders of magnitude (pS to nS) (Kumar et al. 2014). Forster resonance energy transfer studies of the dansyl fluorophore with the membrane binding fluorophore Nile red revealed that the dansyl fluorophore is deeply embedded in the phospholipid bilayer. Complementary cytosine can inhibit the conductance of the supramolecular guanosine channels in the phospholipid bilayers.